Organisms with evidence: not recorded in this copy
Source: MetaCyc
The source copy stores no step order; order and directions below are inferred from shared metabolites.

Steps:
1. carbofuran + H2O + H+ => carbofuran phenol + methylamine + CO2 (EC 3.5.1.137)
   enzyme: carbofuran hydrolase, gene not recorded
2. carbofuran phenol + oxygen + FADH2 => 4-hydroxycarbofuran phenol + H2O + FAD + H+
   enzyme: carbofuran phenol 4-hydroxylase, gene not recorded
3. 4-hydroxycarbofuran phenol + an oxidized unknown electron carrier => 2,2-dimethyl-3H-1-benzofuran-4,7-dione + a reduced unknown electron carrier
   no enzyme is linked to this step in the database

This is the pathway carbofuran degradation II

Identifier: PWY-8287
Pathway class: Carbofuran Degradation
Expected taxonomic range: Sphingomonadales
